# BAE_NEP1_30MIN_DN

Organism: Arabidopsis thaliana
Source: PlantGSEA

Down-regulated by 30 min treatment with 10 mg/ml Nep1 (Table  S1 PubmedID:16698904)

Treatment of Arabidopsis thaliana with a necrosis- and ethylene-inducing peptide (Nep1) from Fusarium oxysporum, inhibited both root and cotyledon growth, and triggered cell death, thereby generating necrotic spots. Nep1-like proteins are produced by divergent microbes many of which are plant pathogens. Nep1 in the plant was localized to the cell wall and cytosol based on immunolocalization results. The ratio of chlorophyll a fluorescence (F685nm/F730nm) significantly decreased after 75 min treatment with Nep1 in comparison to the control. This suggested that a short-term compensation of photosynthesis occurred in response to localized damage to cells. The concentrations of most water-soluble metabolites analyzed were reduced in Arabidopsis seedlings after 6 h of Nep1 treatment, indicating that the integrity of cellular membranes had failed. Microarray results showed that short-term treatment with Nep1 altered expression of numerous genes encoding proteins putatively localized to organelles, especially the chloroplast and mitochondria. Short-term treatment with Nep1 induced NA classes of genes involved in reactive oxygen species production, signal transduction, ethylene biosynthesis, membrane modification, apoptosis, and stress. Quantitative PCR was used to confirm the induction of genes localized in the chloroplast, mitochondria and plasma membrane, and genes responsive to calcium/calmodulin complexes, ethylene, jasmonate, ethylene biosynthesis, WRKY, and cell death. The majority of Nep1 induced genes have been associated with general stress responses, but have not been critically linked to resistance to plant disease. These results are consistent with Nep1 facilitating cell death as a component of diseases caused by necrotrophic plant pathogens

Genes (26):
- AGP17 (arabinogalactan protein 17)
- ARR6 (response regulator 6)
- AT1G10020 (formin-like protein (DUF1005))
- AT1G50040 (formin-like protein, putative (DUF1005))
- AT1G53885 (linoleate 9S-lipoxygenase-4 protein, putative (DUF581))
- AT1G72510 (DUF1677 family protein (DUF1677))
- AT2G19970 (CAP (Cysteine-rich secretory proteins, Antigen 5, and Pathogenesis-related 1 protein) superfamily protein)
- AT2G28200 (C2H2-type zinc finger family protein)
- AT2G37750 (uncharacterized protein)
- AT2G47440 (Tetratricopeptide repeat (TPR)-like superfamily protein)
- AT3G06070 (uncharacterized protein)
- AT3G16330 (Avr9/Cf-9 rapidly elicited protein)
- AT3G16660 (Pollen Ole e 1 allergen and extensin family protein)
- AT4G16563 (Eukaryotic aspartyl protease family protein)
- AT4G38840 (SAUR-like auxin-responsive protein family)
- AT5G25240 (stress induced protein)
- AT5G50760 (SAUR-like auxin-responsive protein family)
- BZS1 (B-box zinc finger family protein)
- EXL5 (EXORDIUM like 5)
- FRA8 (Exostosin family protein)
- MYB16 (myb domain protein 16)
- MYB59 (myb domain protein 59)
- PLP9 (PATATIN-like protein 9)
- RVE2 (Homeodomain-like superfamily protein)
- WRKY65 (WRKY DNA-binding protein 65)
- XTH9 (xyloglucan endotransglucosylase/hydrolase 9)

Authors: Liming Lai and Xijin Ge
Collection: Literature
